Pathway figure: Transcriptomics and Physiological Analyses Reveal Changes in Paclitaxel Production and Physiological Properties in Taxus cuspidata Suspension Cells in Response to Elicitors
Paper: Transcriptomics and Physiological Analyses Reveal Changes in Paclitaxel Production and Physiological Properties in Taxus cuspidata Suspension Cells in Response to Elicitors. Zirui Zhao, et al. Plants (Basel). 2023 Nov;12(22). PMC10674800, F6
Automatic matches of the figure's words to Homo sapiens gene names (unchecked): PAM, MVK, MVD, IDS, KLHL27

Caption: The synthesis pathway of paclitaxel
